Pathway: polypeptide chain elongation
Organism: Agrobacterium tumefaciens

Class: Protein biosynthesis

Member: Elongation factor P, gene efp, UniProt P0A3B6
  Location: Cytoplasm
  Function: Involved in peptide bond synthesis. Stimulates efficient translation and peptide-bond synthesis on native or reconstituted 70S ribosomes in vitro. Probably functions indirectly by altering the affinity of the ribosome for aminoacyl-tRNA, thus increasing their reactivity as acceptors for peptidyl transferase.
  Evidence for the pathway: by sequence model
